Wnt/Beta-catenin signaling pathway regulated by PARG gene silencing during BaP-induced lung cancer
Regulation of Wnt Singaling Pathway by Poly (ADP-Ribose) Glycohydrolase (PARG) Silencing Suppresses Lung Cancer in Mice Induced by Benzo(a)pyrene Inhalation Exposure. Wenjuan Dai, et al. Front Pharmacol. 2019;10:338. PMC6509174, F6

Schematic model of the Wnt/β-catenin signaling pathway regulated by PARG gene silencing during BaP-induced lung cancer. After activation of the canonical pathway, Wnt ligands bind to Frzzled and LRP5/6 on the cell surface to form a trimer, which weakens the stability of a destruction complex composed by β-catenin, Axin, GSK-3β, and APC to prevent the phosphorylated degradation of β-catenin. The concentration of β-catenin increases in the cytoplasm, and then transfers into the nucleus to ultimately activate the expression of downstream target genes. PARG gene silencing may promote binding of phosphorylated proteins to the Axin scaffolding proteins, affecting the stability of the key protein β-catenin, and then suppressing the activation of the Wnt/β-catenin pathway to stabilize the expression of Wnt2b against the progression of lung cancer.

Possible Homo sapiens genes, matched automatically to the figure's text: WNT2, PARG, APC, GSK3B, CTNNB1
